# NEK7-NLRP3 inflammasome

Organism: Homo sapiens
Source: CORUM
Cell line: HEK293 cells, stimulated with LPS
Purification: anti tag coimmunoprecipitation
Reference: PMID 26642356

Activation of the NLRP3 inflammasome requires NEK7 and is restricted to the interphase of the cell cycle by NEK7. This suggests, that NEK7 is a component of the NLRP3 inflammasome and acts as a switch between mitosis and competence for inflammasome activation. (PMID:26642356) Pro-caspase-1 is also part of the complex, but this was not shown experimentally.

Subunits (4):
- CASP1 (caspase 1): Caspase-1
- NEK7 (NIMA related kinase 7): Serine/threonine-protein kinase Nek7
- NLRP3 (NLR family pyrin domain containing 3): NACHT, LRR and PYD domains-containing protein 3
- PYCARD (PYD and CARD domain containing): Apoptosis-associated speck-like protein containing a CARD

Synonyms: NEK7-NLRP3-PYCARD-CASP1 complex; ASC-CASP1-NEK7-NLRP3 complex
Functions: pattern recognition receptor signaling pathway; defense response; response to lipopolysaccharide; positive regulation of interleukin-1 beta production; innate immune response; regulation of inflammatory response; regulation of cell cycle; canonical inflammasome complex; NLRP3 inflammasome complex; cytokine precursor processing
